Regulon: GltC regulon
Species: Staphylococcus carnosus subsp. carnosus TM300
Database: RegPrecise 3
Biological process: Glutamate metabolism
Effector: 2-oxoglutarate; Glutamate
Regulator family: LysR
Regulator locus tag: Sca_0104
Regulog: GltC - Staphylococcaceae
Regulator type: Transcription factor
Regulation mode: activator
Size: 3 genes in 2 operons
Method: comparative genomics reconstruction; positions are relative to the first gene's start codon

Regulated operons:
Operon gltC
  Sites: ATATAAATATTAGAT at -57 (score 5.1); TTCTAATTATTAGAA at -35 (score 5.4)
  gltC (Sca_0104): transcription activator of glutamate synthase operon
Operon gltB-gltD
  Sites: TTCTAATAATTAGAA at -121 (score 5.4); ATCTAATATTTATAT at -99 (score 5.1)
  gltB (Sca_0105): glutamate synthase large subunit
  gltD (Sca_0106): glutamate synthase small subunit
